Organism: Syntrophus aciditrophicus (strain SB)

Sub-pathway: UDP from UMP (UMPK route)
Step 1 of 1: Uridylate kinase, gene pyrH (SYNAS_15870), UniProt Q2LTQ5, EC 2.7.4.22
  UMP + ATP = UDP + ADP [RHEA:24400]
  Regulation: Inhibited by UTP.
  Location: Cytoplasm
  Function: Catalyzes the reversible phosphorylation of UMP to UDP.
  Evidence for the pathway: by sequence model

Sub-pathway: CTP from UDP
Step 2 of 2: CTP synthase, gene pyrG (SYNAS_08290), UniProt Q2LRK2, EC 6.3.4.2
  UTP + L-glutamine + ATP + H2O = CTP + L-glutamate + ADP + phosphate + 2 H(+) [RHEA:26426]
  L-glutamine + H2O = L-glutamate + NH4(+) [RHEA:15889]
  UTP + NH4(+) + ATP = CTP + ADP + phosphate + 2 H(+) [RHEA:16597]
  Regulation: Allosterically activated by GTP, when glutamine is the substrate; GTP has no effect on the reaction when ammonia is the substrate. The allosteric effector GTP functions by stabilizing the protein conformation that binds the tetrahedral intermediate(s) formed during glutamine hydrolysis. Inhibited by the product CTP, via allosteric rather than competitive inhibition.
  Evidence for the pathway: by sequence model

Pathway: CTP biosynthesis via de novo pathway (pyrimidine metabolism) in Syntrophus aciditrophicus (strain SB).
